MNXR140363: 3'-methylquercetin 4'-O-methyltransferase

Reaction: S-adenosyl-L-homocysteine + 2 H(+) + 3',4'-O-dimethylquercetin = S-adenosyl-L-methionine + isorhamnetin
Mass and charge balanced.
EC numbers: 2.1.1

The same reaction in each source database:
- MetaCyc RXN-13931 (3'-methylquercetin 4'-O-methyltransferase): S-adenosyl-L-methionine + isorhamnetin => 3',4'-dimethylquercetin + S-adenosyl-L-homocysteine
- Rhea 74723: isorhamnetin + S-adenosyl-L-methionine = 3',4'-O-dimethylquercetin + S-adenosyl-L-homocysteine + 2 H(+)
- ModelSEED rxn40858 (3'-methylquercetin 4'-O-methyltransferase): S-Adenosyl-L-methionine + Isorhamnetin = S-Adenosyl-homocysteine + H+ + 3',4'-dimethylquercetin
